Regulon: PdxW2 regulon
Species: Leptothrix cholodnii SP-6
Database: RegPrecise 3
Biological process: Pyridoxine/pyridoxal homeostasis
Effector: Pyridoxal-5-phosphate
Regulator family: GntR/MocR
Regulator locus tag: Lcho_0025
Regulog: PdxW2 - Comamonadaceae
Regulator type: Transcription factor
Size: 3 genes in 1 operons
Method: comparative genomics reconstruction; positions are relative to the first gene's start codon

Regulated operons:
Operon osmC-pdxO2-Lcho_0028
  Site: ATTGGCTCT-(15)-AGTGGTTAA-(5)-AGAACCACT at -62 (score 12.6)
  osmC (Lcho_0026): OsmC/Ohr family protein
  pdxO2 (Lcho_0027): Pyridoxamine 5'-phosphate oxidase-related, FMN-binding
  Lcho_0028: GCN5-related N-acetyltransferase
